# pleckstrin homology domain-containing family M member 2
KEGG ortholog K15348
Symbol: PLEKHM2, SKIP

Pathways
* Salmonella infection (map05132)

Functional classification
* KEGG Orthology (KO) > Brite Hierarchies > Protein families: genetic information processing > Membrane trafficking
* Membrane trafficking > Endosome - Lysosome transport > Arf GTPases and associated proteins > Other Arf associated proteins

Genes in model organisms
* Homo sapiens (human): PLEKHM2
* Mus musculus (house mouse): Plekhm2
* Rattus norvegicus (rat): Plekhm2
* Danio rerio (zebrafish): plekhm2

Cross-references
* GO: 0019894

References
* Ohlson MB et al. Structure and function of Salmonella SifA indicate that its interactions with SKIP, SseJ, and RhoA family GTPases induce endosomal tubulation. Cell Host Microbe 4:434-46 (2008) doi:10.1016/j.chom.2008.08.012
* Boucrot E et al. The intracellular fate of Salmonella depends on the recruitment of kinesin. Science 308:1174-8 (2005) doi:10.1126/science.1110225
